GPRIN2 (G protein regulated inducer of neurite outgrowth 2)
Signalling relations curated in SPIKE. Organism: Homo sapiens.

Interacts with: SFN (IP) [PMID 15778465, 16189514]; YWHAE (IP) [PMID 16189514]; DYNLL2 (IP) [PMID 16189514]; STARD13 (Y2H) [PMID 16189514]; SPRY2 (IP) [PMID 16189514]; MDFI (IP) [PMID 16189514, 16713569]; TRIP13 (IP) [PMID 16189514]; KRTAP4-12 (IP) [PMID 16189514, 16713569]; PLSCR1 (IP) [PMID 16189514, 16713569]